Reaction: H2O + N-Trifluoroacetyl-Met-Leu-p-nitroanilide <-> Met-Leu-p-nitroanilide + Trifluoroacetate (SABIO-RK)

Escherichia coli: peptide deformylase (EC 3.5.1.88), def (P0A6K3). Source: Continuous spectrophotometric assay of peptide deformylase (PMID 9234895).
  - N-Trifluoroacetyl-Met-Leu-p-nitroanilide + H2O => Met-Leu-p-nitroanilide + Trifluoroacetate; kcat/Km(N-Trifluoroacetyl-Met-Leu-p-nitroanilide) 42 ± 2 M^-1 s^-1, concentration(N-Trifluoroacetyl-Met-Leu-p-nitroanilide) 0 to 0.0002 M